Inflammatory Roles of n-3 and n-6 Polyunsaturated Fatty Acids in COPD: Clinical Implications and Underlying Mechanisms
The Inflammatory Roles of n-3 and n-6 Polyunsaturated Fatty Acids in COPD: Clinical Implications and Underlying Mechanisms. Yingqi Wang, et al. J Inflamm Res. 2026;19(NA). PMC12998964, F2

The synthetic pathway of SPMs from n-3 and n-6 PUFAs and their GPCR signaling network
